Text mining of the figure suggests these Homo sapiens genes: TBK1, EOMES, BATF3, CGAS, TREX1, CD4, NOS2, GATA3, CD70, CD27, FOXP3, KRAS

Caption: Mechanism and effects of the cGAS-STING pathway in regulating antitumor immunity across T cell subsets. In CD8+ T cells, cGAS-STING activation enhances tumor infiltration by inducing IFN-I secretion and sustains stem-like properties through transcriptional factor TCF1 upregulation, thereby promoting the durable antitumor activity of CAR-T cells. Concurrently, IFN-I signaling inhibits the Akt pathway to drive their differentiation into cytotoxic effector cells. CD4+ T cells, as pivotal early responders, establish a pro-inflammatory microenvironment via IL-2 and IFN-γ secretion. Through the STING-IFN-β axis, they engage in bidirectional crosstalk with cDC1, enhancing antigen presentation and priming CD8+ T cell activation.The cGAS-STING pathway also precisely regulates γδ T cells: In early tumors, cGAMP promotes the production of IFN-γ through the phosphorylation of Eomes, while in the immune microenvironment of advanced tumors, TGF-β inhibits the expression of STING protein in γδ T cells through epigenetic mechanisms, leading to functional exhaustion of γδ T cells. In treg cells, cGAS-STING activation disrupts immunosuppressive functions by downregulating IL-10 and TGF-β1 production, upregulating tumor MHC-I expression, and reversing immune tolerance. Moreover, STING-based vaccines further amplify T cell-mediated immunity by suppressing treg differentiation
Paper: Demystifying the cGAS-STING pathway: precision regulation in the tumor immune microenvironment. Qingyang Wang, et al. Mol Cancer. 2025;24(NA). PMC12160120, F3
Pathway figure: Mechanism and effects of the cGAS-STING pathway in regulating antitumor immunity across T cell subsets
